Candidate Homo sapiens genes, from OCR of the figure and alias matching: TNF, MIR34A, MIR21, NOS3, SOD3, SERPINE1

Caption: Proposed mechanisms by which kallistatin inhibits endothelial senescence and aging. Kallistatin via its heparin‐binding site antagonizes TNF‐α‐mediated miR‐21 synthesis, ROS formation, PAI‐1 and p16INK4a expression, and telomerase activity in EPCs. Kallistatin via its active site prevents miR‐34a‐mediated inhibition of antioxidant genes SIRT1, eNOS, and catalase and SOD‐3. The tyrosine kinase inhibitor, genistein, blocks kallistatin's ability to modulate miR‐34a and antioxidant gene expression.
Paper: Kallistatin reduces vascular senescence and aging by regulating microRNA‐34a‐SIRT1 pathway. Youming Guo, et al. Aging Cell. 2017 Aug;16(4):837-846. PMC5506400, F6
Pathway figure: Proposed mechanisms by which kallistatin inhibits endothelial senescence and aging
